MNXR168136: reaction in the MetaNetX namespace

Reaction: AH2 (MNXM1105763) + androst-4-ene-3,17-dione (MNXM730402) = testosterone (MNXM1363892) + A (MNXM35)
Not balanced or not checked.

The same reaction in each source database:
- Rhea 42224: testosterone + A = androst-4-ene-3,17-dione + AH2
